A KEGG ortholog group

Reactions catalysed
- L-2-Aminoadipate + alpha-Aminoadipate carrier protein LysW + ATP <=> LysW-gamma-L-alpha-aminoadipate + ADP + Orthophosphate (R09775)
- L-Glutamate + alpha-Aminoadipate carrier protein LysW + ATP <=> LysW-L-glutamate + ADP + Orthophosphate (R10929)

Pathways
- Arginine biosynthesis (map00220)
- Lysine biosynthesis (map00300)
- Metabolic pathways (map01100)

Functional classification
- Enzymes > 6. Ligases > 6.3  Forming carbon-nitrogen bonds > 6.3.2  Acid-D-amino-acid ligases (peptide synthases) > 6.3.2.43  [amino-group carrier protein]---L-2-aminoadipate ligase
- Enzymes > 6. Ligases > 6.3  Forming carbon-nitrogen bonds > 6.3.2  Acid-D-amino-acid ligases (peptide synthases) > 6.3.2.60  glutamate---[amino group carrier protein] ligase

This ortholog is alpha-aminoadipate-LysW ligase/glutamate-LysW ligase.
KEGG ortholog K25032
EC: 6.3.2.43, 6.3.2.60

Cross-references
- COG: COG0189

References
- Yoshida A et al. Lysine Biosynthesis of Thermococcus kodakarensis with the Capacity to Function as an Ornithine Biosynthetic System. J Biol Chem 291:21630-21643 (2016) doi:10.1074/jbc.M116.743021
